Automatic matches of the figure's words to Homo sapiens gene names (unchecked): TAM, CXCR2, CXCR1, CCR2, CCR6, CXCL2, CXCL1, CXCL3, CXCL8, CXCL6, CXCL5, CCL4, CCL5, CCL3, CCL2, CCL20, CCL22, CCL17, CCR4, CCR8, CCL1, CXCL9, CXCL10, CXCR3, CCR10, CCL27, CCR7, HGF, EGF, CCL21, CCR5, CXCR4, CCR9, CXCL12, CCL25

Caption: Chemokine networks in cutaneous melanoma. Immune cells are recruited via the networks outlined on the left of the figure. Chemokines enable an immunosuppressive microenvironment (TME) to be created via the preferential recruitment of immunosuppressive cells such as MDSCs, TAMs, and T-regs, which reduce the T-cell effector function and enhance the further recruitment and expansion of immunosuppressive cells. Cancer growth, invasion, and angiogenesis are promoted by the factors secreted by cells recruited to the TME via chemokines such as neutrophils and TAMs, as well as directly via CXCL8; lymphangiogenesis and lymph node metastasis are enabled through CXCL5/CXCR1-2 signalling, and cancer cells are able to migrate to lymph nodes using the CCL21/CCR7 pathway. EMT-like processes are enabled through CCL5 and CXCL5 signalling through their respective receptors. Transendothelial migration is promoted via the CXCL9-10/CXCR3 pathways, and cancer cells are able to move to specific sites using chemokine networks, e.g., CCL25/CCR9 to the gut, CCL22/CCR4 to the brain, and CXCL12 CXCR4 to the liver and lungs.
Paper: Chemokine Pathways in Cutaneous Melanoma: Their Modulation by Cancer and Exploitation by the Clinician. Rebecca Adams, et al. Cancers (Basel). 2021 Nov;13(22):5625. PMC8615762, F1
Pathway figure: Chemokine Pathways in Cutaneous Melanoma: Their Modulation by Cancer and Exploitation by the Clinician
